An enzyme

Reaction:
* (1) (S)-limonene + NAD(P)H + H+ + O2 = 1,2-epoxymenth-8-ene + NAD(P)+ + H2O
* (2) (R)-limonene + NAD(P)H + H+ + O2 = 1,2-epoxymenth-8-ene + NAD(P)+ + H2O

Reactions in KEGG:
* (S)-Limonene + NADH + H+ + Oxygen <=> (4S)-Limonene-1,2-epoxide + NAD+ + H2O (R09385)
* (S)-Limonene + NADPH + Oxygen + H+ <=> (4S)-Limonene-1,2-epoxide + NADP+ + H2O (R09389)
* (R)-Limonene + NADH + Oxygen + H+ <=> Limonene-1,2-epoxide + NAD+ + H2O (R06398)
* (R)-Limonene + NADPH + Oxygen + H+ <=> Limonene-1,2-epoxide + NADP+ + H2O (R09393)

Substrates:
* (S)-limonene; NADH; NADPH; H+; O2; (R)-limonene

Products:
* 1,2-epoxymenth-8-ene; NAD+; NADP+; H2O

Pathways:
* Limonene and pinene degradation (map00903)
* Microbial metabolism in diverse environments (map01120)

This enzyme is limonene 1,2-monooxygenase.
EC 1.14.13.107
Class: Oxidoreductases > Acting on paired donors, with incorporation or reduction of molecular oxygen > With NADH or NADPH as one donor, and incorporation of one atom of oxygen into the other donor
Systematic name: limonene,NAD(P)H:oxygen oxidoreductase

Comment:
* A flavoprotein (FAD). Limonene is the most widespread terpene and is formed by more than 300 plants. Rhodococcus erythropolis DCL14, a Gram-positive bacterium, is able to grow on both (S)-limonene and (R)-limonene as the sole source of carbon and energy. NADPH can act instead of NADH, although more slowly. It has not been established if the product formed is optically pure or a mixture of two enantiomers.

Orthologs:
* limonene 1,2-monooxygenase (limB, K14733)

History:
* EC 1.14.13.107 created 2009

References:
* van der Werf MJ et al. Rhodococcus erythropolis DCL14 contains a novel degradation pathway for limonene. Appl Environ Microbiol 65:2092-102 (1999) PMID:10224006
